Possible Homo sapiens genes, matched automatically to the figure's text: TLR4, IRF3, TRAF6, MYD88, TIRAP

Caption: MyD88-dependent pathway: TLR4 recruits MyD88, which recruits IRAKs interacting with TRAF6, thereby activating IKKα/β and phosphorylating IκB, resulting in NFκB nuclear translocation and initiation of gene transcription associated with innate immune responses and inflammation (left in Fig. 1). TRIF-dependent pathway: TLR4 recruits TRIF, which in turn activates TBK1/IKKε that interacts with TRAF6, resulting in NFκB nuclear translocation and activating IRF-3-inducing interferon-β (IFN-β) (right in Fig. 1).
Paper: The TRIF-dependent signaling pathway is not required for acute cerebral ischemia/reperfusion injury in mice. Fang Hua, et al. Biochem Biophys Res Commun. ;390(3):678-683. PMC2787898, Figure 1
Pathway figure: TRIF-dependent signaling pathway is not required for acute cerebral ischemia/reperfusion injury in mice
